H19, Rb-E2F1, and CDK-beta-catenin in colorectal cancer
Homo sapiens pathway, WikiPathways WP3969
Classified as: colorectal cancer; signaling pathway

In this proposed model, H19 interacts with macroH2A, and this may consequently lead to de-repression of genes including CDK8, CDK4, and CCND1. Increased CDK4-cyclin D1 complex phosphorylates Rb to disrupt Rb-E2F1 interaction, leading to E2F1 activation. The increase of CDK8 expression enhances the function of mediator complex including MED1, and facilitates the gene regulation by beta-catenin. These downstream targets could work in a synergistic way of promoting cell proliferation and increasing cell motility in colorectal cancer.
Reference

Proteins on this pathway have targeted assays available via the CPTAC Assay Portal.

How the pathway is wired (the order is not curated; it follows the arrows of the diagram):
1. (macroH2A (MACROH2A1), H19 RNA) drives transcription or translation of (CDK4, CCND1) (dashed line)
2. (macroH2A (MACROH2A1), H19 RNA) drives transcription or translation of CDK8 (dashed line)
3. CDK8 -> CTNNB1
4. CDK8 -> (CDK8, MED1)
5. CDK8 -> [G1-S transition]
6. CTNNB1 -> (CSRP2, JAG1, SOX4)
7. CTNNB1 -| (CDH1, TULP3, PMAIP1)
8. (CSRP2, JAG1, SOX4) -> CRC growth
9. (CSRP2, JAG1, SOX4) -> CRC migration
10. (CDH1, TULP3, PMAIP1) -> CRC growth
11. (CDH1, TULP3, PMAIP1) -> CRC migration
12. (CDK8, MED1) -> CRC growth
13. [G1-S transition] -> CRC growth
14. (E2F1, RB1) -> RB1 {P} (catalysed by (CDK4, CCND1))
15. (E2F1, RB1) -> E2F1
16. E2F1 -> [G1-S transition]

Members (15): MACROH2A1, CDK4, H19, CTNNB1, CCND1, E2F1, CDK8, MED1, CSRP2, JAG1, SOX4, CDH1, TULP3, PMAIP1, RB1

Linked pathways: G1-S transition
References:
- Ohtsuka M et al. (2016) H19 Noncoding RNA, an Independent Prognostic Factor, Regulates Essential Rb-E2F and CDK8-β-Catenin Signaling in Colorectal Cancer. EBioMedicine. PMID 27789274